# References for The Synthetic Ion Channel Formed by Multiblock Amphiphile with Anisotropic Dual-Stimuli-Responsiveness (ChMAAR) Family. (TC 1.D.148)

Sasaki, R., K. Sato, K.V. Tabata, H. Noji, and K. Kinbara. (2021). Synthetic Ion Channel Formed by Multiblock Amphiphile with Anisotropic Dual-Stimuli-Responsiveness. J. Am. Chem. Soc. 143: 1348-1355.